Pathway figure: Schematics of mechanical force activation of mechanosensitive proteins
Paper: Molecular Mechanoneurobiology: An Emerging Angle to Explore Neural Synaptic Functions. Wei Hu, et al. Biomed Res Int. 2015;2015:486827. PMC4461725, F2

Caption: Schematics of mechanical force activation of mechanosensitive proteins. (a) Cadherins. Cadherins consist of two distinct trans-binding conformations, a strand-swap dimer (forming slip bonds, i.e., force accelerates dissociation), and an X-dimer (forming catch bonds, i.e., force impedes dissociation). Upon mechanical force application, trans-interacting cadherins switch their X-dimeric conformations to the strand-swap dimer, converting catch bonds to slip bonds. (b) Integrins. Two signaling pathways exist for integrins. In the inside-out signaling pathway, intercellular proteins (e.g., talin and/or kindlin) transduce mechanical forces across the membrane, unbending integrins and exposing ligand-binding sites. In the outside-in signaling pathway, integrin's ligand (e.g., fibronectin) binding to integrin's headpiece induces local conformational changes. Mechanical force can further activate integrin's to a long-lived state by downward moving α7 helix in either αA and/or βA domain, swinging out hybrid domain and separating α and β tails. Such activation can lead to recruiting the talin and/or kindlin to reorganize cytoskeleton. (c) Mechanosensitive ion channels. Mechanical force activates mechanosensitive ion channels through deforming cell membrane (i.e., the bilayer mechanism) and tethering the channels (e.g., the single-tether model and the dual-tether model). (d) Talin. Mechanical stretching of talins exposes latent binding sites for vinculins, converting the mechanical effect into biochemical signals.
